One subsystem of Ankrah2021 - Genome scale metabolic model of Drosophila gut microbe Lactobacillus plantarum (BioModels MODEL2002040006), a genome-scale metabolic model of Lactiplantibacillus plantarum: 8 reactions and 2 genes.

reaction | equation | compartment | EC | gene rule | PMID
3R 3 Hydroxybutanoyl acyl carrier protein hydro lyase | (3R)-3-Hydroxybutanoyl-[acyl-carrier protein] => But-2-enoyl-[acyl-carrier protein] + H2O | cytoplasm | 4.2.1.59 | LpDm1_2837 or LpDm1_2844 | -
3R 3 Hydroxybutanoyl acyl carrier protein hydro lyase | (R)-3-Hydroxydodecanoyl-[acyl-carrier protein] => trans-Dodec-2-enoyl-[acyl-carrier protein] + H2O | cytoplasm | 4.2.1.59 | LpDm1_2837 or LpDm1_2844 | -
3R 3 Hydroxybutanoyl acyl carrier protein hydro lyase | (3R)-3-Hydroxydecanoyl-[acyl-carrier protein] => trans-Dec-2-enoyl-[acyl-carrier protein] + H2O | cytoplasm | 4.2.1.59 | LpDm1_2837 or LpDm1_2844 | -
3R 3 Hydroxypalmitoyl acyl carrier protein hydro lyase | (3R)-3-Hydroxypalmitoyl-[acyl-carrier protein] => trans-Hexadec-2-enoyl-[acyl-carrier protein] + H2O | cytoplasm | 4.2.1.59 | LpDm1_2837 or LpDm1_2844 | -
3R 3 Hydroxybutanoyl acyl carrier protein hydro lyase | (R)-3-Hydroxyhexanoyl-[acp] => trans-Hex-2-enoyl-[acp] + H2O | cytoplasm | 4.2.1.59 | LpDm1_2837 or LpDm1_2844 | -
3R 3 Hydroxybutanoyl acyl carrier protein hydro lyase | (R)-3-Hydroxyoctanoyl-[acyl-carrier protein] => trans-Oct-2-enoyl-[acp] + H2O | cytoplasm | 4.2.1.59 | LpDm1_2837 or LpDm1_2844 | -
3R 3 Hydroxyoctadecanoyl acyl carrier protein hydro lyase | (3R)-3-Hydroxyoctadecanoyl-[acyl-carrier protein => trans-Octadec-2-enoyl-[acyl-carrier-protein] + H2O | cytoplasm | 4.2.1.59 | LpDm1_2837 or LpDm1_2844 | -
3R 3 Hydroxypalmitoyl acyl carrier protein hydro lyase | (3R)-3-Hydroxytetradecanoyl-[acyl-carrier protein] => trans-Tetradec-2-enoyl-[acyl-carrier protein] + H2O | cytoplasm | 4.2.1.59 | LpDm1_2837 or LpDm1_2844 | -

Genes: LpDm1_2837, LpDm1_2844

Subsystem: Fatty acid biosynthesis